Drug: Casirivimab and imdevimab
KEGG drug D12142
Also called: Casirivimab (genetical recombination) and imdevimab (genetical recombination); Regen-cov (TN); Ronapreve (TN)

Properties
Type: Monoclonal antibody combination
Component: Casirivimab, Imdevimab

Efficacy
Antiviral

Targets
SARS-CoV-2 spike glycoprotein

Pathways of the targets
Viral genome structure (ko03230)
Virion - Coronavirus (ko03262)
Coronavirus disease - COVID-19 (ko05171)

Networks
SARS coronavirus 2 (SARS-CoV-2) (nt06171)

Class
Antiviral
DG03174  Anti-SARS-CoV-2 agent

Classification
Anatomical Therapeutic Chemical (ATC) classification > J ANTIINFECTIVES FOR SYSTEMIC USE > J06 IMMUNE SERA AND IMMUNOGLOBULINS > J06B IMMUNOGLOBULINS > J06BD Antiviral monoclonal antibodies > J06BD07 Casirivimab and imdevimab
Therapeutic category of drugs in Japan > 6  Agents against pathologic organisms and parasites > 62  Chemotherapeutics > 625  Antivirals > 6250  Antivirals
Drug groups > Antiviral > DG03174  Anti-SARS-CoV-2 agent
Drug classes > Antiviral > DG03174  Anti-SARS-CoV-2 agent
Antimicrobials > Antivirals > Entry, fusion or uncoating inhibitor > Coronavirus spike protein
New drug approvals in the USA [br08319.html] > New molecular entities and new therapeutic biological products
New drug approvals in Europe [br08329.html] > European public assessment reports (EPAR) authorised medicine
New drug approvals in Japan [br08318.html] > Drugs with new active ingredients

Comment
Therapeutic category: 6250
ATC code: J06BD07
Product: D12142<JP>

Cross-references
PubChem: 497620555
